Pathway figure: Transcriptional profiling of enzymes involved in PUFA synthesis
Paper: Phosphorus-Induced Lipid Class Alteration Revealed by Lipidomic and Transcriptomic Profiling in Oleaginous Microalga Nannochloropsis sp. PJ12. Jibei Liang, et al. Mar Drugs. 2019 Sep;17(9):519. PMC6780086, F7

Caption: Transcriptional profiling of enzymes involved in PUFA synthesis. (A) A schematic drawing of the PUFA synthetic pathway. The display is identical to A. (B) Transcriptional response of enzymes involved in PUFA synthetic pathway. The display is identical to B. (C) Level change of metabolites involved in PUFA synthetic pathway. The display is identical to F.
